Ortholog: Ackermannviridae homing endonuclease
KEGG ortholog K27228
